Enzyme: desmethylxanthohumol 6'-O-methyltransferase
EC 2.1.1.338
Class: Transferases > Transferring one-carbon groups > Methyltransferases
Systematic name: S-adenosyl-L-methionine:desmethylxanthohumol 6'-O-methyltransferase
Also called: OMT1 (ambiguous)

[Reaction]
* S-adenosyl-L-methionine + desmethylxanthohumol = S-adenosyl-L-homocysteine + xanthohumol

[Reactions in KEGG]
* Desmethylxanthohumol + S-Adenosyl-L-methionine <=> Xanthohumol + S-Adenosyl-L-homocysteine (R08004)

[Substrates]
* S-adenosyl-L-methionine; desmethylxanthohumol

[Products]
* S-adenosyl-L-homocysteine; xanthohumol

[Pathways]
* Flavonoid biosynthesis (map00941)

[Comment]
* Found in hops (Humulus lupulus). The enzyme can also methylate xanthogalenol.

[Orthologs]
* desmethylxanthohumol 6'-O-methyltransferase (OMT1, K21581)

[History]
* EC 2.1.1.338 created 2017

[References]
* Nagel J et al. EST analysis of hop glandular trichomes identifies an O-methyltransferase that catalyzes the biosynthesis of xanthohumol. Plant Cell 20:186-200 (2008) PMID:18223037
